# Shikimate dehydrogenase (NADP(+)) (gene AROE, UniProt Q9ZJX8, HMDBP12875); also called SDH

Organism: Helicobacter pylori J99
EC: 1.1.1.25
Specific function: Involved in the biosynthesis of the chorismate, which leads to the biosynthesis of aromatic amino acids. Catalyzes the reversible NADPH linked reduction of 3-dehydroshikimate (DHSA) to yield shikimate (SA).
Domains: Shikimate_dh_N (PF08501)

## Associated metabolites
D-Erythrose

## Pathways
Biosynthesis of amino acids (map01230); Biosynthesis of secondary metabolites (map01110); chorismate biosynthesis; Phenylalanine, tyrosine and tryptophan biosynthesis (map00400)

## Gene Ontology
Biological process: cellular amino acid biosynthetic process; aromatic amino acid family biosynthetic process; chorismate biosynthetic process; shikimate metabolic process
Molecular function: NADP binding; shikimate 3-dehydrogenase (NADP+) activity

## References
PMID 9923682